Organism: Mycobacterium avium (strain 104)

Sub-pathway: D-alanine from L-alanine
Step 1 of 1: Alanine racemase, gene alr (MAV_4372), UniProt A0QKR9, EC 5.1.1.1
  L-alanine = D-alanine [RHEA:20249]
  Cofactors: pyridoxal 5'-phosphate
  Evidence for the pathway: by sequence model

Pathway: D-alanine biosynthesis (amino-acid biosynthesis) in Mycobacterium avium (strain 104).
